Curated chemical-gene interactions, Comparative Toxicogenomics Database
Organism: Danio rerio

The compound results in increased expression of protein:
- cyp1a (PMID 29094189)

Effects on cell and tissue processes:
- [the compound affects larval behavior] which affects chemosensory behavior (PMID 29094189)
- the compound affects embryo development, in Embryo, Nonmammalian (PMID 29094189)
- the compound affects larval behavior (PMID 29094189)
- [the compound affects larval behavior] which affects optomotor response (PMID 29094189)
- the compound affects larval development, in Body Regions (PMID 29094189)
- [the compound affects larval development] which affects pericardium development, in Body Regions (PMID 29094189)

Compound: 6-methylchrysene (MeSH C047249)
